Reactions and enzymes of one metabolic pathway
1. myristoyl-[acp] + 4-O-phospho-alpha-Kdo-(2rarr6)-lipid IVA (Vibrio cholerae serogroup O1 El Tor) = C14:0--phospho-alpha-Kdo-(2rarr6)-lipid IVA (Vibrio cholerae serogroup O1 El Tor) + soluble [acyl-carrier protein]
   enzyme: Kdo2-lipid IVA acyltransferase (EC 2.3.1.241) [Escherichia coli K-12 lpxL]
   note: natural substrates, generic, protein
   ids: MetaCyc RXN2G6Z-4
2. (3R)-3-hydroxydodecanoyl-[acp] + C14:0--phospho-alpha-Kdo-(2rarr6)-lipid IVA (Vibrio cholerae serogroup O1 El Tor) = phospho-alpha-Kdo-lipid A (Vibrio cholerae serogroup O1 El Tor) + soluble [acyl-carrier protein]
   enzyme: acyl-Kdo2-lipid IVA acyltransferase (EC 2.3.1.243) [Escherichia coli K-12 lpxM]
   note: natural substrates, generic, protein
   ids: MetaCyc RXN2G6Z-5
Gene names in square brackets are Swiss-Prot proteins with that EC number.

Pathway: Kdo-lipid A biosynthesis (Vibrio cholerae serogroup O1 El Tor) (MetaCyc pathway; reactions matched in BKMS-react)